Possible Homo sapiens genes, matched automatically to the figure's text: EGFR, SRC, EGF, TF, CXCL1, CXCR2

Caption: Crosstalk between PGE2 and EGFR. PGE2 promotes EGFR phosphorylation and internalization through the activation of different signaling pathways. PGE2 promotes EGFR phosphorylation either by EP-mediated Src or PKA activation, or by inducing the release of EGFR ligands (MMPs activation). Similarly, IL-1β signaling promotes EGFR activation through the increased production of CXCL1, which in turn activates EGFR through CXCR2, or by a Src-mediated mechanism. AC = adenylate cyclase; PGE2 = prostaglandin E2; EP = prostaglandin E2 receptor; cAMP = cyclic adenosine monophosphate; PKA = protein kinase A; Src = SRC proto-oncogene; EGFR = epidermal growth factor receptor; nEGFR = nuclear EGFR; EGF = epidermal growth factor; PI3K = phosphatidylinositol 4,5-bisphosphate 3-kinase; p42/44 MAPK = p42/44 mitogen-activated protein kinases; TF = tissue factor; MMPs = matrix metalloproteinases; IL-1β = interleukin 1β; CXCR2 = CXC motif chemokine receptor 2; CXCL1 = C-X-C motif chemokine ligand 1; COX-2 = cyclooxygenase 2; mPGES1 = microsomal prostaglandin E synthase 1; iNOS = inducible nitric oxide synthase.
Paper: Cooperation between Prostaglandin E2 and Epidermal Growth Factor Receptor in Cancer Progression: A Dual Target for Cancer Therapy. Federica Finetti, et al. Cancers (Basel). 2023 Apr;15(8). PMC10136831, F3
Pathway figure: Crosstalk between PGE2 and EGFR
